Organism: Homo sapiens
Source: CollecTRI2
Regulator class: candidate transcription cofactor
Content: signed links from curated resources and from text mining of abstracts (ExTRI2); counts in brackets are statements of an increase or a decrease

Activated targets (3):
- PARP2 (poly(ADP-ribose) polymerase 2): ExTRI2; PMID 36356486, 34732825, 33531508
- PARP1 (poly(ADP-ribose) polymerase 1): ExTRI2 (3 up, 1 down); PMID 36356486, 28190768, 34732825, 33412112, 37106138, 34795260, 33531508, 27067600 and 1 more
- CYP2C9 (cytochrome P450 family 2 subfamily C member 9): ExTRI2; PMID 8106524, 7794915

Targets with no sign in the literature, given a positive sign by the database's default rules (6):
- APOC3 (apolipoprotein C3): ExTRI2; PMID 8106524
- CYP2A13 (cytochrome P450 family 2 subfamily A member 13): ExTRI2; PMID 1324931
- CYP2C19 (cytochrome P450 family 2 subfamily C member 19): ExTRI2; PMID 1324931
- CYP2C8 (cytochrome P450 family 2 subfamily C member 8): ExTRI2; PMID 10487415
- CYP2D6 (cytochrome P450 family 2 subfamily D member 6 (gene/pseudogene)): ExTRI2; PMID 1324931
- RB1 (RB transcriptional corepressor 1): ExTRI2; PMID 37541786

Regulator: HPF1 (histone PARylation factor 1)
